Isopentenyl diphosphate biosynthesis via DXP pathway in Mentha piperita (Peppermint) (Mentha aquatica x Mentha spicata)

Class: Isoprenoid biosynthesis

Sub-pathway: isopentenyl diphosphate from 1-deoxy-D-xylulose 5-phosphate
Step 1 of 6: 1-deoxy-D-xylulose 5-phosphate reductoisomerase, chloroplastic, gene DXR, UniProt Q9XES0, EC 1.1.1.267
  1-deoxy-D-xylulose 5-phosphate + NADPH + H(+) => 2-C-methyl-D-erythritol 4-phosphate + NADP(+) [RHEA:13717]
  Cofactors: Mn(2+), Mg(2+)
  Location: Plastid, chloroplast
  Function: Catalyzes the NADPH-dependent rearrangement and reduction of 1-deoxy-D-xylulose-5-phosphate (DXP) to 2-C-methyl-D-erythritol 4-phosphate (MEP).
  Evidence for the pathway: by similarity
Step 3 of 6: 4-diphosphocytidyl-2-C-methyl-D-erythritol kinase, chloroplastic, gene ISPE, UniProt P56848, EC 2.7.1.148
  4-CDP-2-C-methyl-D-erythritol + ATP = 4-CDP-2-C-methyl-D-erythritol 2-phosphate + ADP + H(+) [RHEA:18437]
  Location: Plastid, chloroplast
  Function: Catalyzes the phosphorylation of the position 2 hydroxy group of 4-diphosphocytidyl-2C-methyl-D-erythritol.
